Caption: Significant effects of gene expression data from the linear regression model contributing to the content of each compound in both years studied. Negative symbol means negative contribution.
Paper: Insights of Phenolic Pathway in Fruits: Transcriptional and Metabolic Profiling in Apricot (Prunus armeniaca). Helena Gómez-Martínez, et al. Int J Mol Sci. 2021 Apr;22(7):3411. PMC8037730, F6
Pathway figure: Significant effects of gene expression data from the linear regression model contributing to the content of each compound in both years studied
